Silymarin (part 1 of 3)
Rattus norvegicus, Comparative Toxicogenomics Database, MeSH D012838

Silymarin results in increased expression of mRNA:
- Gclc, Gclm, Gpx1, Nfe2l2 (PMID 28137608)
- Il6, Tnf (PMID 28358702)
- Mapk8, Ugt2b1 (PMID 26335259)
- Il1b (PMID 22354081)
- Pcna (PMID 29923357)
- Sod1 (PMID 36958429)

Silymarin results in increased expression of protein:
- Dusp1, Hmox1 (PMID 26335259)
- Gclc, Gclm (PMID 28137608)

Silymarin results in decreased expression of mRNA:
- Il6, Rela (PMID 36958429)
- Il1b (PMID 22354081)

Silymarin results in increased phosphorylation of protein:
- Mapk1, Mapk3 (PMID 29923357)

Silymarin results in decreased activity of protein:
- Ugt1a1, UGT1A6 (PMID 15921999)

Interactions in context:
- Silymarin inhibits the reaction [Ethanol results in decreased expression of ACAA1A mRNA] (PMID 26115886)
- Silymarin inhibits the reaction [Ethanol results in decreased phosphorylation of ACACA protein] (PMID 26115886)
- Silymarin inhibits the reaction [manganese chloride results in decreased activity of ACHE protein] (PMID 20503066)
- Silymarin inhibits the reaction [manganese chloride results in increased activity of ACHE protein] (PMID 22033861)
- Silymarin inhibits the reaction [manganese chloride results in increased expression of ACHE mRNA] (PMID 22033861)
- Silymarin inhibits the reaction [Ethanol results in decreased expression of ACSL1 mRNA] (PMID 26115886)
- [Silymarin co-treated with Dimethylnitrosamine] results in decreased expression of ACTA2 protein (PMID 16604421)
- Silymarin inhibits the reaction [Carbon Tetrachloride results in increased expression of ACTA2 protein] (PMID 38500399)
- Silymarin inhibits the reaction [Dimethylnitrosamine results in increased expression of ACTA2 mRNA] (PMID 15864749, 17724770)
- Silymarin inhibits the reaction [Dimethylnitrosamine results in increased expression of ACTA2 protein] (PMID 16604421, 17666798, 17724770)
- Silymarin inhibits the reaction [Thioacetamide results in increased expression of ACTA2 mRNA] (PMID 33503444)
- Silymarin inhibits the reaction [Thioacetamide results in increased expression of ACTG2 mRNA] (PMID 38504479)
- Silymarin inhibits the reaction [Ethanol results in decreased expression of ADIPOQ mRNA] (PMID 26115886)
- Silymarin inhibits the reaction [Ethanol results in decreased expression of ADIPOQ protein] (PMID 26115886)
- Silymarin inhibits the reaction [Ethanol results in decreased expression of ADIPOR2 mRNA] (PMID 26115886)
- Silymarin inhibits the reaction [Ethanol results in decreased expression of ADIPOR2 protein] (PMID 26115886)
- Silymarin inhibits the reaction [[Diethylnitrosamine co-treated with Carbon Tetrachloride] results in increased expression of AFP protein] (PMID 29923357)
- Silymarin inhibits the reaction [Carbofuran results in increased secretion of ALB protein] (PMID 34264070)
- Silymarin inhibits the reaction [Thioacetamide results in decreased expression of ALB protein] (PMID 33503444)
- Silymarin inhibits the reaction [Valproic Acid results in increased activity of ALPL protein] (PMID 35543257)
- Silymarin inhibits the reaction [Testosterone results in increased expression of AR protein] (PMID 23500659)
- Silymarin affects the reaction [Acetaminophen results in increased expression of BAX protein] (PMID 32909844)
- Silymarin inhibits the reaction [[Cadmium Chloride results in increased abundance of Cadmium] which results in increased expression of BAX protein] (PMID 36718047)
- Silymarin inhibits the reaction [Testosterone results in decreased expression of BAX mRNA] (PMID 23500659)
- Silymarin inhibits the reaction [[Cadmium Chloride results in increased abundance of Cadmium] which results in decreased expression of BCL2 protein] (PMID 36718047)
- Silymarin inhibits the reaction [[Diethylnitrosamine co-treated with Carbon Tetrachloride] results in increased expression of BCL2 mRNA] (PMID 29923357)
- Silymarin inhibits the reaction [tert-Butylhydroperoxide affects the localization of BCL2 protein] (PMID 19772912)
- Silymarin inhibits the reaction [tert-Butylhydroperoxide results in decreased expression of BCL2 protein] (PMID 19772912)
- Silymarin affects the reaction [Acetaminophen results in increased expression of CASP3 protein] (PMID 32909844)
- Silymarin inhibits the reaction [[Cadmium Chloride results in increased abundance of Cadmium] which results in increased expression of and results in increased cleavage of CASP3 protein] (PMID 36718047)
- Silymarin inhibits the reaction [Cisplatin results in increased expression of CASP3 protein] (PMID 27616468)
- Silymarin inhibits the reaction [Doxorubicin results in increased expression of CASP3 protein] (PMID 26335259)
- Silymarin inhibits the reaction [Indomethacin results in increased expression of CASP3 protein] (PMID 28648817)
- Silymarin inhibits the reaction [nimesulide results in increased cleavage of CASP3 protein] (PMID 22509279)
- Silymarin inhibits the reaction [tert-Butylhydroperoxide results in increased activity of CASP3 protein] (PMID 19772912)
- Silymarin inhibits the reaction [Testosterone results in decreased activity of CASP3 protein] (PMID 23500659)
- Silymarin inhibits the reaction [nimesulide results in increased cleavage of CASP9 protein] (PMID 22509279)
- Silymarin inhibits the reaction [tert-Butylhydroperoxide results in increased activity of CASP9 protein] (PMID 19772912)
- Silymarin inhibits the reaction [[Cadmium Chloride results in increased abundance of Cadmium] which results in decreased activity of CAT protein] (PMID 36718047)
- Silymarin inhibits the reaction [Carbofuran results in decreased activity of CAT protein] (PMID 31334637, 31696704, 34264070)
- Silymarin inhibits the reaction [Carbon Tetrachloride results in decreased activity of CAT protein] (PMID 29129047, 38500399)
- Silymarin inhibits the reaction [Cyclophosphamide results in decreased activity of CAT protein] (PMID 23488790)
- Silymarin inhibits the reaction [Diclofenac results in decreased activity of CAT protein] (PMID 28535741)
- Silymarin inhibits the reaction [[Diethylnitrosamine co-treated with Carbon Tetrachloride] results in decreased activity of CAT protein] (PMID 29923357)
- Silymarin inhibits the reaction [manganese chloride results in decreased activity of CAT protein] (PMID 20503066, 22033861)
- Silymarin inhibits the reaction [Manganese results in decreased activity of CAT protein] (PMID 23339144)
- Silymarin inhibits the reaction [Testosterone results in decreased activity of CAT protein] (PMID 23500659)
- Silymarin inhibits the reaction [Thiamethoxam results in decreased activity of CAT protein] (PMID 36958429)
- Silymarin inhibits the reaction [Thiamethoxam results in decreased expression of CAT mRNA] (PMID 36958429)
- Silymarin inhibits the reaction [Thioacetamide results in decreased activity of CAT protein] (PMID 32278740, 34436826, 38504479)
- Silymarin inhibits the reaction [Valproic Acid results in decreased activity of CAT protein] (PMID 35543257)
- Silymarin inhibits the reaction [2',3-dimethyl-4-aminobiphenyl results in increased expression of CCND1 protein] (PMID 16000596)
- Silymarin inhibits the reaction [Thioacetamide results in decreased expression of CDH1 protein] (PMID 33503444)
- Silymarin inhibits the reaction [Testosterone results in decreased expression of CDKN1A mRNA] (PMID 23500659)
- Silymarin inhibits the reaction [Thioacetamide results in increased expression of COL1A1 mRNA] (PMID 38504479)
- Silymarin inhibits the reaction [Dimethylnitrosamine results in increased expression of COL1A2 mRNA] (PMID 16604421, 17724770)
- Silymarin inhibits the reaction [beta-Naphthoflavone results in increased activity of CYP1A1 protein] (PMID 12628514)
- Silymarin inhibits the reaction [[Paraquat co-treated with Maneb] results in increased expression of and results in increased activity of CYP1A2 protein] (PMID 23159886)
- Silymarin inhibits the reaction [[Paraquat co-treated with Maneb] results in increased expression of CYP1A2 mRNA] (PMID 23159886)
- Silymarin inhibits the reaction [Paraquat results in increased expression of and results in increased activity of CYP1A2 protein] (PMID 23159886)
- Silymarin inhibits the reaction [Paraquat results in increased expression of CYP1A2 mRNA] (PMID 23159886)
- Silymarin inhibits the reaction [Carbon Tetrachloride results in decreased activity of CYP2E1 protein] (PMID 17410408)
- Silymarin inhibits the reaction [Carbon Tetrachloride results in increased expression of CYP2E1 mRNA] (PMID 24582681, 29129047)
- Silymarin inhibits the reaction [[Maneb co-treated with Paraquat] results in increased expression of and results in increased activity of CYP2E1 protein] (PMID 23159886)
- Silymarin inhibits the reaction [Maneb results in increased expression of and results in increased activity of CYP2E1 protein] (PMID 23159886)
- Silymarin inhibits the reaction [Maneb results in increased expression of CYP2E1 mRNA] (PMID 23159886)
- Silymarin inhibits the reaction [[Paraquat co-treated with Maneb] results in increased expression of CYP2E1 mRNA] (PMID 23159886)
- Silymarin inhibits the reaction [Paraquat results in increased expression of and results in increased activity of CYP2E1 protein] (PMID 23159886)
- Silymarin inhibits the reaction [Paraquat results in increased expression of CYP2E1 mRNA] (PMID 23159886)
- Silymarin inhibits the reaction [Carbon Tetrachloride results in increased expression of CYP4A2 mRNA] (PMID 24582681)
- Silymarin inhibits the reaction [Testosterone results in increased expression of ESR1 protein] (PMID 23500659)
- Silymarin results in increased activity of [ESR1 protein binds to ESR2 protein] (PMID 16076518)
- Silymarin inhibits the reaction [Testosterone results in decreased expression of ESR2 protein] (PMID 23500659)
- Silymarin inhibits the reaction [Ethanol results in increased expression of FASN mRNA] (PMID 26115886)
- Silymarin inhibits the reaction [[Diethylnitrosamine co-treated with Carbon Tetrachloride] results in increased expression of FOS mRNA] (PMID 29923357)
- Silymarin inhibits the reaction [Thioacetamide results in increased activity of GGT1 protein] (PMID 38504479)
- Silymarin inhibits the reaction [Valproic Acid results in increased activity of GOT1 protein] (PMID 35543257)
- Silymarin affects the reaction [Acetaminophen results in increased activity of GPT protein] (PMID 32909844)
- Silymarin inhibits the reaction [Acetaminophen results in increased activity of GPT protein] (PMID 31625388)
- Silymarin inhibits the reaction [Acetaminophen results in increased expression of GPT protein] (PMID 30794797)
- Silymarin inhibits the reaction [[Cadmium Chloride results in increased abundance of Cadmium] which results in increased activity of GPT protein] (PMID 36718047)
- Silymarin inhibits the reaction [Carbofuran results in increased activity of GPT protein] (PMID 31334637)
- Silymarin inhibits the reaction [Carbon Tetrachloride results in increased expression of GPT protein] (PMID 38500399)
- Silymarin inhibits the reaction [[Diethylnitrosamine co-treated with Carbon Tetrachloride] results in increased activity of GPT protein] (PMID 29923357)
- Silymarin inhibits the reaction [Ethanol results in increased activity of GPT protein] (PMID 26115886)
- Silymarin inhibits the reaction [Ethanol results in increased expression of GPT protein] (PMID 34346143)
- Silymarin inhibits the reaction [Thioacetamide results in increased activity of GPT protein] (PMID 38504479)
- Silymarin inhibits the reaction [Thioacetamide results in increased expression of GPT protein] (PMID 33503444)
- Silymarin inhibits the reaction [Valproic Acid results in increased activity of GPT protein] (PMID 35543257)
- Silymarin inhibits the reaction [nimesulide results in decreased expression of GPX1 mRNA] (PMID 22509279)
- Silymarin inhibits the reaction [Thiamethoxam results in decreased expression of GPX1 mRNA] (PMID 36958429)
- [Silymarin co-treated with Maneb] results in increased activity of GSR protein (PMID 23159886)
- [Silymarin co-treated with Paraquat co-treated with Maneb] results in increased activity of GSR protein (PMID 23159886)
- [Silymarin co-treated with Paraquat] results in increased activity of GSR protein (PMID 23159886)
- Silymarin inhibits the reaction [nimesulide results in decreased activity of GSR protein] (PMID 22509279)
- Silymarin inhibits the reaction [nimesulide results in decreased expression of GSR mRNA] (PMID 22509279)
- Silymarin inhibits the reaction [Thioacetamide results in decreased activity of GSR protein] (PMID 38504479)
- Silymarin promotes the reaction [Maneb results in increased expression of and results in increased activity of GSTA4 protein] (PMID 23159886)
- Silymarin promotes the reaction [Maneb results in increased expression of GSTA4 mRNA] (PMID 23159886)
- Silymarin promotes the reaction [[Paraquat co-treated with Maneb] results in increased expression of and results in increased activity of GSTA4 protein] (PMID 23159886)
- Silymarin promotes the reaction [[Paraquat co-treated with Maneb] results in increased expression of GSTA4 mRNA] (PMID 23159886)
- Silymarin promotes the reaction [Paraquat results in increased expression of and results in increased activity of GSTA4 protein] (PMID 23159886)
- Silymarin promotes the reaction [Paraquat results in increased expression of GSTA4 mRNA] (PMID 23159886)
- Silymarin inhibits the reaction [[Cadmium Chloride results in increased abundance of Cadmium] which results in decreased expression of HMOX1 protein] (PMID 36718047)
- Silymarin inhibits the reaction [Ethanol results in decreased expression of HMOX1 mRNA] (PMID 34346143)
- Silymarin inhibits the reaction [tert-Butylhydroperoxide results in increased expression of HMOX1 mRNA] (PMID 18812229)
- Silymarin inhibits the reaction [Dimethylnitrosamine results in increased expression of ICAM1 mRNA] (PMID 17724770)
- Silymarin inhibits the reaction [[Cadmium Chloride results in increased abundance of Cadmium] which results in decreased expression of IL10 protein] (PMID 36718047)
- Silymarin inhibits the reaction [Cisplatin results in decreased expression of IL10 protein] (PMID 27616468)
- Silymarin inhibits the reaction [Ethanol results in decreased expression of IL10 protein] (PMID 26115886)
- Silymarin inhibits the reaction [[Cadmium Chloride results in increased abundance of Cadmium] which results in increased expression of IL1B protein] (PMID 36718047)
- Silymarin inhibits the reaction [Carbon Tetrachloride results in increased expression of IL1B mRNA] (PMID 38500399)
- Silymarin inhibits the reaction [Maneb results in increased expression of IL1B mRNA] (PMID 23159886)
- Silymarin inhibits the reaction [[Paraquat co-treated with Maneb] results in increased expression of IL1B mRNA] (PMID 23159886)
- Silymarin inhibits the reaction [Paraquat results in increased expression of IL1B mRNA] (PMID 23159886)
- Silymarin inhibits the reaction [Thiamethoxam results in increased expression of IL1B protein] (PMID 36958429)
- Silymarin inhibits the reaction [Thioacetamide results in increased expression of IL1B protein] (PMID 33503444, 38504479)
- Silymarin affects the reaction [Acetaminophen results in increased expression of IL6 protein] (PMID 32909844)
- Silymarin inhibits the reaction [[Cadmium Chloride results in increased abundance of Cadmium] which results in increased expression of IL6 protein] (PMID 36718047)
- Silymarin inhibits the reaction [Cyclophosphamide results in increased expression of IL6 protein] (PMID 23488790)
- Silymarin inhibits the reaction [Ethanol results in increased expression of IL6 mRNA] (PMID 26115886)
- Silymarin inhibits the reaction [Ethanol results in increased expression of IL6 protein] (PMID 26115886, 34346143)
- Silymarin inhibits the reaction [Indomethacin results in increased expression of IL6 protein] (PMID 28648817)
- Silymarin inhibits the reaction [Thiamethoxam results in increased expression of IL6 mRNA] (PMID 36958429)
- Silymarin inhibits the reaction [Thioacetamide results in increased expression of IL6 protein] (PMID 33503444)
- Silymarin inhibits the reaction [Valproic Acid results in increased expression of IL6 mRNA] (PMID 35543257)
- Silymarin inhibits the reaction [[Cadmium Chloride results in increased abundance of Cadmium] which results in increased expression of KEAP1 protein] (PMID 36718047)
- Silymarin inhibits the reaction [Ethanol results in increased phosphorylation of LIPE protein] (PMID 26115886)
- Silymarin inhibits the reaction [[Diethylnitrosamine co-treated with Carbon Tetrachloride] results in increased phosphorylation of MAPK3 protein] (PMID 29923357)
- Silymarin inhibits the reaction [Valproic Acid results in increased expression of MAPK9 mRNA] (PMID 35543257)
- Silymarin inhibits the reaction [Thioacetamide results in decreased expression of MIR200A mRNA] (PMID 32278740)
- Silymarin inhibits the reaction [Thioacetamide results in increased expression of MIR21 mRNA] (PMID 32278740)
- Silymarin inhibits the reaction [Thioacetamide results in decreased expression of MIR30A mRNA] (PMID 32278740)
- Silymarin inhibits the reaction [Indomethacin results in increased activity of MPO protein] (PMID 28648817)
- Silymarin inhibits the reaction [Ethanol results in increased expression of MYD88 mRNA] (PMID 26115886)
- Silymarin inhibits the reaction [[Cadmium Chloride results in increased abundance of Cadmium] which results in decreased expression of NFE2L2 protein] (PMID 36718047)
- Silymarin inhibits the reaction [Cisplatin results in increased expression of NFE2L2 protein] (PMID 27616468)
- Silymarin inhibits the reaction [Ethanol results in decreased expression of NFE2L2 mRNA] (PMID 34346143)
- Silymarin inhibits the reaction [Indomethacin results in decreased expression of NFE2L2 mRNA] (PMID 28648817)
- Silymarin results in increased expression of and affects the localization of NFE2L2 protein (PMID 28137608)
- Silymarin inhibits the reaction [Valproic Acid results in decreased expression of NFKBIB mRNA] (PMID 35543257)
- Silymarin inhibits the reaction [Cisplatin results in increased expression of NOS2 protein] (PMID 27616468)
- Silymarin inhibits the reaction [Dimethylnitrosamine results in increased expression of NOS2 mRNA] (PMID 16604421, 17724770)
- Silymarin inhibits the reaction [Maneb results in increased expression of NOS2 mRNA] (PMID 23159886)
- Silymarin inhibits the reaction [manganese chloride results in increased expression of NOS2 mRNA] (PMID 22033861)
- Silymarin inhibits the reaction [nimesulide results in increased expression of NOS2 mRNA] (PMID 22509279)
- Silymarin inhibits the reaction [nimesulide results in increased expression of NOS2 protein] (PMID 22509279)
- Silymarin inhibits the reaction [[Paraquat co-treated with Maneb] results in increased expression of NOS2 mRNA] (PMID 23159886)
- Silymarin inhibits the reaction [Paraquat results in increased expression of NOS2 mRNA] (PMID 23159886)
- Silymarin inhibits the reaction [tert-Butylhydroperoxide results in increased expression of NOS2 mRNA] (PMID 18812229)
- Silymarin inhibits the reaction [Thiamethoxam results in increased expression of NOS2 mRNA] (PMID 36958429)
- Silymarin inhibits the reaction [Thioacetamide results in increased expression of NOS2 protein] (PMID 38504479)
- Silymarin inhibits the reaction [Ethanol results in increased expression of NQO1 mRNA] (PMID 34346143)
- Silymarin inhibits the reaction [Pyruvaldehyde results in increased expression of NRF1 mRNA] (PMID 23331247)
- Silymarin inhibits the reaction [nimesulide results in increased expression of OGG1 protein] (PMID 22509279)
- Silymarin inhibits the reaction [2',3-dimethyl-4-aminobiphenyl results in increased expression of PCNA protein] (PMID 16000596)
- Silymarin inhibits the reaction [[Diethylnitrosamine co-treated with Carbon Tetrachloride] results in increased expression of PCNA mRNA] (PMID 29923357)
- Silymarin inhibits the reaction [Dimethylnitrosamine results in increased expression of PCNA protein] (PMID 17666798)
- Silymarin inhibits the reaction [Testosterone results in increased expression of PCNA protein] (PMID 23500659)
- Silymarin inhibits the reaction [Ethanol results in increased expression of PNPLA2 mRNA] (PMID 26115886)
- Silymarin inhibits the reaction [Ethanol results in decreased expression of PPARA mRNA] (PMID 26115886)
- Silymarin inhibits the reaction [Carbon Tetrachloride results in decreased expression of PPARG mRNA] (PMID 24582681)
- Silymarin inhibits the reaction [Drugs, Chinese Herbal results in decreased expression of PPARG mRNA] (PMID 24582681)
- Silymarin inhibits the reaction [Cyclophosphamide results in increased expression of PTGS2 protein] (PMID 23488790)
- Silymarin inhibits the reaction [Valproic Acid results in increased expression of PTGS2 protein] (PMID 35543257)
- [Silymarin co-treated with Dimethylnitrosamine] results in decreased transport of RELA protein (PMID 16604421)
- Silymarin inhibits the reaction [Cisplatin results in increased expression of RELA protein] (PMID 27616468)
- Silymarin inhibits the reaction [Dimethylnitrosamine results in increased localization of RELA protein] (PMID 17201889)
- Silymarin inhibits the reaction [Indomethacin results in increased expression of RELA protein] (PMID 28648817)
- Silymarin inhibits the reaction [Testosterone results in increased expression of RELA protein] (PMID 23500659)
- Silymarin inhibits the reaction [Thioacetamide results in increased expression of RELA protein] (PMID 33503444)
- Silymarin inhibits the reaction [Thioacetamide results in increased expression of SMAD3 mRNA] (PMID 38504479)
- Silymarin inhibits the reaction [Thioacetamide results in increased phosphorylation of SMAD3 protein] (PMID 32278740)
- Silymarin inhibits the reaction [Thioacetamide results in increased expression of SMAD7 mRNA] (PMID 38504479)
- Silymarin inhibits the reaction [Diclofenac results in decreased activity of SOD1 protein] (PMID 28535741)
- Silymarin inhibits the reaction [nimesulide results in decreased expression of SOD1 mRNA] (PMID 22509279)
- Silymarin inhibits the reaction [Thiamethoxam results in decreased expression of SOD1 mRNA] (PMID 36958429)
- Silymarin inhibits the reaction [Valproic Acid results in decreased activity of SOD1 protein] (PMID 35543257)
- Silymarin inhibits the reaction [nimesulide results in decreased expression of SOD2 mRNA] (PMID 22509279)
- Silymarin inhibits the reaction [nimesulide results in decreased expression of SOD2 protein] (PMID 22509279)
- Silymarin inhibits the reaction [Ethanol results in increased expression of SREBF1 mRNA] (PMID 26115886, 27795452)
- Silymarin inhibits the reaction [Carbon Tetrachloride results in increased expression of TGFB1 protein] (PMID 15754394)
- Silymarin inhibits the reaction [Dimethylnitrosamine results in increased expression of TGFB1 mRNA] (PMID 15864749, 17724770)
- Silymarin inhibits the reaction [Thioacetamide results in increased expression of TGFB1 mRNA] (PMID 33503444)
- Silymarin inhibits the reaction [Thioacetamide results in increased expression of TGFB1 protein] (PMID 32278740)
- Silymarin inhibits the reaction [Thioacetamide results in increased expression of TGFB1I1 mRNA] (PMID 38504479)
- Silymarin inhibits the reaction [Ethanol results in increased expression of TICAM1 mRNA] (PMID 26115886)
- Silymarin inhibits the reaction [Ethanol results in increased expression of TLR4 mRNA] (PMID 26115886)
- Silymarin inhibits the reaction [Thioacetamide results in increased expression of TLR4 mRNA] (PMID 33503444)
- Silymarin affects the reaction [Acetaminophen results in increased expression of TNF protein] (PMID 32909844)
- Silymarin inhibits the reaction [[Cadmium Chloride results in increased abundance of Cadmium] which results in increased expression of TNF protein] (PMID 36718047)
- Silymarin inhibits the reaction [Carbon Tetrachloride results in increased expression of TNF mRNA] (PMID 38500399)
- Silymarin inhibits the reaction [Carbon Tetrachloride results in increased expression of TNF protein] (PMID 25410024)
- Silymarin inhibits the reaction [Cisplatin results in increased expression of TNF protein] (PMID 27616468)
- Silymarin inhibits the reaction [Diclofenac results in increased expression of TNF mRNA] (PMID 28535741)
- Silymarin inhibits the reaction [Diclofenac results in increased expression of TNF protein] (PMID 28535741)
- Silymarin inhibits the reaction [Dimethylnitrosamine results in increased expression of TNF mRNA] (PMID 16604421)
- Silymarin inhibits the reaction [Ethanol results in increased expression of TNF mRNA] (PMID 26115886)
- Silymarin inhibits the reaction [Ethanol results in increased expression of TNF protein] (PMID 26115886, 34346143)
- Silymarin inhibits the reaction [Indomethacin results in increased expression of TNF protein] (PMID 28648817)
- Silymarin inhibits the reaction [Maneb results in increased expression of TNF mRNA] (PMID 23159886)
- Silymarin inhibits the reaction [[Paraquat co-treated with Maneb] results in increased expression of TNF mRNA] (PMID 23159886)
- Silymarin inhibits the reaction [Paraquat results in increased expression of TNF mRNA] (PMID 23159886)
- Silymarin inhibits the reaction [Thiamethoxam results in increased expression of TNF mRNA] (PMID 36958429)
- Silymarin inhibits the reaction [Thiamethoxam results in increased expression of TNF protein] (PMID 36958429)
- Silymarin inhibits the reaction [Thioacetamide results in increased expression of TNF protein] (PMID 33503444, 38504479)
- Silymarin inhibits the reaction [Valproic Acid results in increased expression of TNF protein] (PMID 35543257)
- Silymarin promotes the reaction [chrysin inhibits the reaction [Acetaminophen results in increased expression of TNF protein]] (PMID 31625388)
- Silymarin inhibits the reaction [Cisplatin results in increased expression of TNNI3 protein] (PMID 21034734)
- Silymarin inhibits the reaction [Pyruvaldehyde results in increased expression of VCAM1 mRNA] (PMID 23331247)
- Silymarin inhibits the reaction [Thioacetamide results in increased expression of VIM protein] (PMID 33503444)

Effects on cell and tissue processes:
- Silymarin inhibits the reaction [Thioacetamide results in increased 5'-nucleotidase activity], in Serum (PMID 38504479)
- Silymarin inhibits the reaction [Cyclophosphamide results in increased acid phosphatase activity], in Liver (PMID 23488790)
- Silymarin inhibits the reaction [Cyclophosphamide results in increased acid phosphatase activity], in Spleen (PMID 23488790)
- Silymarin inhibits the reaction [Acetaminophen results in increased alkaline phosphatase activity], in Serum (PMID 31625388)
- Silymarin inhibits the reaction [[Cadmium Chloride results in increased abundance of Cadmium] which results in increased alkaline phosphatase activity], in Serum (PMID 36718047)
- Silymarin inhibits the reaction [Carbofuran results in increased alkaline phosphatase activity], in Serum (PMID 31334637, 31696704)
- Silymarin inhibits the reaction [[Diethylnitrosamine co-treated with Carbon Tetrachloride] results in increased alkaline phosphatase activity], in Serum (PMID 29923357)
- Silymarin inhibits the reaction [Thioacetamide results in increased alkaline phosphatase activity], in Serum (PMID 38504479)
- Silymarin results in decreased alkaline phosphatase activity, in Serum (PMID 29923357)
- Silymarin inhibits the reaction [[Cadmium Chloride results in increased abundance of Cadmium] which results in increased apoptotic process], in Liver (PMID 36718047)
- Silymarin inhibits the reaction [Thioacetamide results in increased apoptotic process], in Hepatocytes (PMID 33503444)
- Silymarin inhibits the reaction [[1,2-diacetylbenzene affects ATP metabolic process] which results in decreased abundance of Adenosine Triphosphate], in Neuroglia, Cells, Cultured (PMID 37981056)
- Silymarin inhibits the reaction [Carbofuran results in increased bilirubin transport], in Serum (PMID 34264070)
- Silymarin inhibits the reaction [[Carbofuran results in increased bilirubin transport] which results in increased abundance of Bilirubin], in Serum (PMID 34264070)
- Silymarin inhibits the reaction [nimesulide affects bilirubin transport], in Serum (PMID 22509279)
- Silymarin inhibits the reaction [[nimesulide affects bilirubin transport] which results in increased abundance of Bilirubin], in Serum (PMID 22509279)
- Silymarin inhibits the reaction [1,2-diacetylbenzene results in decreased cellular metabolic process], in Neuroglia, Cells, Cultured (PMID 37981056)
- Silymarin inhibits the reaction [1,2-diacetylbenzene results in decreased cellular metabolic process], in Spinal Cord, Neurons (PMID 37981056)
- Silymarin inhibits the reaction [1,2-diacetylbenzene results in decreased cellular metabolic process], in Ganglia, Spinal (PMID 37981056)
- Silymarin inhibits the reaction [Carbon Tetrachloride results in decreased cellular metabolic process], in Hepatocytes, Cells, Cultured (PMID 32956689)
- Silymarin inhibits the reaction [[Ethanol affects cellular response to DNA damage stimulus] which results in increased abundance of 8-Hydroxy-2'-Deoxyguanosine], in Liver (PMID 34346143)
- Silymarin inhibits the reaction [Manganese results in increased cellular response to DNA damage stimulus], in Kidney (PMID 23339144)
- Silymarin inhibits the reaction [[Dietary Fats co-treated with Sucrose] results in increased cholesterol biosynthetic process], in Serum (PMID 31175915)
- Silymarin inhibits the reaction [Carbon Tetrachloride results in decreased cholesterol homeostasis], in Liver (PMID 29129047)
- Silymarin inhibits the reaction [[Carbon Tetrachloride results in decreased cholesterol homeostasis] which results in increased abundance of Cholesterol], in Liver (PMID 29129047)
- Silymarin inhibits the reaction [Ethanol results in decreased cholesterol homeostasis], in Plasma (PMID 27795452)
- Silymarin inhibits the reaction [[Ethanol results in decreased cholesterol homeostasis] which results in decreased abundance of Cholesterol, HDL], in Plasma (PMID 27795452)
